PSG3 (Homo sapiens): relations recorded in Comparative Toxicogenomics Database

PSG3 is affected by (-)-epigallocatechin 3-gallate [PMID 22079256]; 2-palmitoylglycerol [PMID 37199045]; 5-aza-2'-deoxycytidine [PMID 21095227]; N(alpha)-methyl-L-tryptophan [PMID 31054353]; aflatoxin B1 [PMID 27153756]; benzo[a]pyrene [PMID 27901495]; beta-naphthoflavone [PMID 32858204]; chromium atom [PMID 21437242]; chromium(6+) [PMID 30690063]; crocidolite asbestos [PMID 25351596]; levonorgestrel [PMID 19074003]; potassium chromate [PMID 22079256, 22714537]; silicon dioxide [PMID 25351596]; testosterone undecanoate [PMID 19074003].